Automatic matches of the figure's words to Homo sapiens gene names (unchecked): PIK3R6, PIK3CG, PIK3CB, PIK3CA, RAPGEF5, PIK3R3, PIK3R4, PIK3R5, PIK3CD

Caption: (A) SIM motif of GF, GFR, and PI3K genes targeted by miR-29a in the KEGG prostate cancer pathway. (B) DOR motif of GFR and PI3K co-targeting by miR-29a, miR-24, and miR-145 in the KEGG prostate cancer pathway.
Paper: Integrative Identification of Deregulated MiRNA/TF-Mediated Gene Regulatory Loops and Networks in Prostate Cancer. Ali Sobhi Afshar, et al. PLoS One. 2014;9(6):e100806. PMC4072696, F13
Pathway figure: Integrative Identification of Deregulated MiRNA/TF-Mediated Gene Regulatory Loops and Networks in Prostate Cancer
